A human disease entry

Genes:
* AR (androgen receptor)

The disease described above: Androgen insensitivity syndrome
KEGG disease H02177
Category: Congenital malformation

Androgen insensitivity syndrome (AIS) is typically characterized by evidence of feminization of the external genitalia at birth, abnormal secondary sexual development in puberty, and infertility in individuals with a 46,XY karyotype. AIS represents a spectrum of defects in androgen action. Pathogenesis is the result of mutations in the X-linked androgen receptor (AR) gene, which encodes for the ligand-activated androgen receptor.

Subgroups:
* Complete androgen insensitivity syndrome
* Partial androgen insensitivity syndrome

Classification:
* Human diseases in ICD-11 classification > 20 Developmental anomalies > Multiple developmental anomalies or syndromes > LD2A  Malformative disorders of sex development

Cross-references:
* ICD-11: LD2A.4
* MeSH: D013734
* OMIM: 300068 312300

References:
* Hughes IA et al. Androgen insensitivity syndrome. Lancet 380:1419-28 (2012) doi:10.1016/S0140-6736(12)60071-3
* Klocker H et al. Point mutation in the DNA binding domain of the androgen receptor in two families with Reifenstein syndrome. Am J Hum Genet 50:1318-27 (1992) PMID:1598912
* Gottlieb B and Trifiro MA. Androgen Insensitivity Syndrome GeneReviews (1993)
